# CCR6
Class: G protein-coupled receptor
Family: Chemokine receptors
Genes: human CCR6; mouse Ccr6; rat Ccr6

Ligands:
Endogenous: CCL20 [CCL20] (agonist, full agonist; pIC50 7.9-8.5; human; PMID 9169459, 9294137, 12081481)
Endogenous: beta-defensin 4A [DEFB4A|DEFB4B] (agonist, full agonist, selective; human; PMID 10521347)
CCL20-SEAP(His)6 (agonist, full agonist; pKd 9.0; human; PMID 9169459)
[125I]CCL20 (human) (agonist, full agonist; pKd 10.0; human; PMID 9294138)
PF-07054894 (antagonist; pIC50 8.2; human; PMID 37142443)